Causal activity model. Organism: Mus musculus.

1. protein binding, enabled by Mageb4 [physical interaction: PMID 37451217]
2. protein binding, enabled by Pramel13 [physical interaction: PMID 37451217]

Gene products: Mageb4, Pramel13

Model: Mageb4, PRAMEF12 mouse PMID:37451217